CH3-N(O)=N-CH2OH (cpd01594) in ModelSEED biochemistry

formula C2H6N2O2, charge 0, mass 90.0; SMILES C/[N+]([O-])=N/CO; InChIKey BJNBRIBHKLJMAG-ARJAWSKDSA-N

Synonyms: (methyl-ONN-azoxy)methanol; Methylazoxymethanol; methyl-ONN-azoxymethanol; methylazoxymethanol

KEGG C02390; MetaCyc CPD-2421; ChEBI 29323

Consumed in:
- UDP-glucose + CH3-N(O)=N-CH2OH <=> UDP + H+ + Cycasin (rxn02530, EC 2.4.1.171)
- CH3-N(O)=N-CH2OH + UDP-GLUCOSE <=> UDP + H+ + Cycasin (rxn17539, EC 2.4.1.171)
- UDP-glucose + CH3-N(O)=N-CH2OH <=> UDP + H+ + cycasin (rxn49336)